Zeranol
Oncorhynchus mykiss, Comparative Toxicogenomics Database, MeSH D015029

Zeranol results in increased activity of protein:
- ESR1 (PMID 11331656)
